Pathway figure: Multiplier peroxiporin signal transduction pathway powers piscine spermatozoa
Paper: A multiplier peroxiporin signal transduction pathway powers piscine spermatozoa. François Chauvigné, et al. Proc Natl Acad Sci U S A. 2021 Mar 9;118(10):e2019346118. PMC7958246, F8

Caption: A model for the evolution of the intracellular multiplier peroxiporin signal transduction pathway powering piscine spermatozoa. In spermatozoa from more primitive FW teleost lineages, such as in zebrafish and salmonids, a rise of intracellular Ca2+ ([Ca2+]i) upon activation in FW triggers the PKC-GSK3 signaling pathway, leading to the direct PKC (zebrafish) or GSK3 (Atlantic salmon) phosphorylation of N-terminal Aqp8bb residues, promoting rapid channel trafficking to the mitochondria. In modern marine teleosts such as the seabream, which release the sperm into SW, a cross-talk between [Ca2+]i-activated PKC and ROS-activated JNK and PKC signaling pathways converge to activate GSK3 with an additional JNK-mediated multiplier regulation of Aqp8bb mitochondrial trafficking to cope with a higher osmotic stress.
